MNXR101224: LPS3 hs 18 1

Reaction: (9Z)-octadecenoate + glycerol = Monoacylglycerol 2(homo sapiens C18:1) cytosol + H2O
Not balanced or not checked.

The same reaction in each source database:
- BiGG LPS3_hs_18_1 (LPS3 hs 18 1): Glycerol + H+ + Octadecenoate (n-C18:1) = H2O H2O + Monoacylglycerol 2(homo sapiens C18:1) cytosol
